Organism: Burkholderia ambifaria (strain MC40-6)

Sub-pathway: riboflavin from 2-hydroxy-3-oxobutyl phosphate and 5-amino-6-(D-ribitylamino)uracil
Step 1 of 2: 6,7-dimethyl-8-ribityllumazine synthase, gene ribH (BamMC406_0826), UniProt B1YUJ2, EC 2.5.1.78
  (2S)-2-hydroxy-3-oxobutyl phosphate + 5-amino-6-(D-ribitylamino)uracil = 6,7-dimethyl-8-(1-D-ribityl)lumazine + phosphate + 2 H2O + H(+) [RHEA:26152]
  Function: Catalyzes the formation of 6,7-dimethyl-8-ribityllumazine by condensation of 5-amino-6-(D-ribitylamino)uracil with 3,4-dihydroxy-2-butanone 4-phosphate. This is the penultimate step in the biosynthesis of riboflavin.
  Evidence for the pathway: by sequence model

Pathway: riboflavin biosynthesis (cofactor biosynthesis) in Burkholderia ambifaria (strain MC40-6).
